Ortholog: type III secretion system inner membrane ring protein
KEGG ortholog K22505
Symbol: prgK

## Functional classification
- KEGG Orthology (KO) > Brite Hierarchies > Protein families: signaling and cellular processes > Secretion system
- Secretion system > Type III secretion system > Type III secretion core apparatus

## Cross-references
- COG: COG4669
- TC: 3.A.6.1

## References
- Bergeron JR et al. The modular structure of the inner-membrane ring component PrgK facilitates assembly of the type III secretion system basal body. Structure 23:161-72 (2015) doi:10.1016/j.str.2014.10.021
- Pegues DA et al. PhoP/PhoQ transcriptional repression of Salmonella typhimurium invasion genes: evidence for a role in protein secretion. Mol Microbiol 17:169-81 (1995) PMID:7476203
